A human gene variant entry

Variations:
mutation R458*; ClinVar: 49153

Networks:
mTOR signaling (nt06522)

Diseases:
Renal angiomyolipoma (H01691)
Subependymal giant cell astrocytoma (H01692)

Name of this variant: TSC2 mutation
KEGG variant 7249v2, Homo sapiens
Type: Loss of function
Gene: TSC2  TSC complex subunit 2

References:
Jiangyi W et al. Germline mutation of TSC1 or TSC2 gene in Chinese patients with bilateral renal angiomyolipomas and mutation spectrum of Chinese TSC patients. Aging (Albany NY) 12:756-766 (2020) doi:10.18632/aging.102654
Fohlen M et al. Identification of TSC1 or TSC2 mutation limited to the tumor in three cases of solitary subependymal giant cell astrocytoma using next-generation sequencing  technology. Childs Nerv Syst 36:961-965 (2020) doi:10.1007/s00381-020-04551-4
